MNXR113688: 5,6,7,8-tetrahydromethanopterin 5,6-oxidoreductase

Reaction: NADH (MNXM10) + H(+) (MNXM1) + 7,8-dihydromethanopterin (MNXM3586) = 5,6,7,8-tetrahydromethanopterin (MNXM1103753) + NAD(+) (MNXM8)
Mass and charge balanced.
Compounds:
- NADH (MNXM10; chebi:57945), C21H27N7O14P2, charge -2, SMILES NC(=O)C1=CN([C@@H]2O[C@H](COP(=O)([O-])OP(=O)([O-])OC[C@H]3O[C@@H](N4C=NC5=C4N=CN=C5N)[C@H](O)[C@@H]3O)[C@@H](O)[C@H]2O)C=CC1
- H(+) (MNXM1; mnx:PROTON), H, charge 1, SMILES [H+]
- 7,8-dihydromethanopterin (MNXM3586; chebi:72788), C30H40N6O16P, charge -3, SMILES C[C@@H]1NC2=C(N=C1[C@@H](C)NC1=CC=C(C[C@H](O)[C@H](O)[C@H](O)CO[C@H]3O[C@H](COP(=O)([O-])O[C@@H](CCC(=O)[O-])C(=O)[O-])[C@@H](O)[C@H]3O)C=C1)C(=O)NC(N)=N2
- 5,6,7,8-tetrahydromethanopterin (MNXM1103753; chebi:58103), C30H42N6O16P, charge -3, SMILES C[C@@H]1NC2=C(N[C@H]1[C@@H](C)NC1=CC=C(C[C@H](O)[C@H](O)[C@H](O)CO[C@H]3O[C@H](COP(=O)([O-])O[C@@H](CCC(=O)[O-])C(=O)[O-])[C@@H](O)[C@H]3O)C=C1)C(=O)NC(N)=N2
- NAD(+) (MNXM8; chebi:57540), C21H26N7O14P2, charge -1, SMILES NC(=O)C1=CC=C[N+]([C@@H]2O[C@H](COP(=O)([O-])OP(=O)([O-])OC[C@H]3O[C@@H](N4C=NC5=C4N=CN=C5N)[C@H](O)[C@@H]3O)[C@@H](O)[C@H]2O)=C1
EC numbers: 1.5.1.47 (dihydromethanopterin reductase [NAD(P)(+)])

The same reaction in each source database:
- KEGG R10332 (5,6,7,8-tetrahydromethanopterin 5,6-oxidoreductase): 5,6,7,8-Tetrahydromethanopterin + NAD+ <=> 7,8-Dihydromethanopterin + NADH + H+
- Rhea 35823: 5,6,7,8-tetrahydromethanopterin + NAD(+) = 7,8-dihydromethanopterin + NADH + H(+)
- ModelSEED rxn40164 (5,6,7,8-tetrahydromethanopterin 5,6-oxidoreductase): NAD + H4MPT = NADH + H+ + 7,8-Dihydromethanopterin
